UDP-glucose:glycogen 4-alpha-D-glucosyltransferase
KEGG reaction R06051

## Equation
1,4-alpha-D-Glucan(n) + UDP-D-glucose <=> 1,4-alpha-D-Glucan(n+1) + UDP

## Enzymes
- glycogen(starch) synthase (EC 2.4.1.11)

## Comment
- Same as: R00292

## Cross-references
- RHEA: 18552
